Floxuridine
organism not stated, Comparative Toxicogenomics Database, MeSH D005467

Floxuridine results in decreased activity of protein:
- TYMS (PMID 15251465)
